Tnfrsf12a: innate immunity interactions
Curated in InnateDB. Organism: Mus musculus.

- TRAF1 physically interacts with Tnfrsf12a (physical interaction). two hybrid, PMID 12529173
- TRAF2 physically interacts with Tnfrsf12a (physical interaction). two hybrid, PMID 12529173
- TRAF3 physically interacts with Tnfrsf12a (physical interaction). two hybrid, PMID 12529173
- TRAF5 physically interacts with Tnfrsf12a (physical interaction). two hybrid, PMID 12529173